MNXR188035: adenosylcobalamin/alpha-ribazole phosphatase

Reaction: Coalpha-[alpha-(5-hydroxybenzimidazolyl)]-Cobeta-adenosylcobamide (MNXM818831) + phosphate (MNXM9) = Coalpha-[alpha-(5-hydroxybenzimidazolyl)]-Cobeta-adenosylcobamide 5'-phosphate (MNXM818836) + H2O (WATER)
Mass and charge balanced.
Compounds:
- Coalpha-[alpha-(5-hydroxybenzimidazolyl)]-Cobeta-adenosylcobamide (MNXM818831; seedM:cpd33626), C70H94CoN18O18P, charge -2, SMILES CC1=C2N3C(=C(CCC(N)=O)[C@]2(C)CC(N)=O)C=C2[N+]4=C(C(C)=C5N6[C@@H]7[C@H](CC(N)=O)[C@@]5(C)CCC(=O)NC[C@@H](C)OP(=O)([O-])O[C@H]5[C@@H](O)[C@H](O[C@@H]5CO)[N+]5=CN(C8=CC([O-])=CC=C85)[Co-3]364(C[C@H]3O[C@@H](N4C=NC5=C(N)N=CN=C54)[C@H](O)[C@@H]3O)[N+]3=C1[C@@H](CCC(N)=O)[C@](C)(CC(N)=O)[C@]73C)[C@@H](CCC(N)=O)C2(C)C
- phosphate (MNXM9; chebi:43474), HO4P, charge -2, SMILES [H]OP(=O)([O-])[O-]
- Coalpha-[alpha-(5-hydroxybenzimidazolyl)]-Cobeta-adenosylcobamide 5'-phosphate (MNXM818836; seedM:cpd31445), C70H93CoN18O21P2, charge -4, SMILES CC1=C2N3C(=C(CCC(N)=O)[C@]2(C)CC(N)=O)C=C2[N+]4=C(C(C)=C5N6[C@@H]7[C@H](CC(N)=O)[C@@]5(C)CCC(=O)NC[C@@H](C)OP(=O)([O-])O[C@H]5[C@@H](O)[C@H](O[C@@H]5COP(=O)([O-])[O-])[N+]5=CN(C8=CC([O-])=CC=C85)[Co-3]364(C[C@H]3O[C@@H](N4C=NC5=C(N)N=CN=C54)[C@H](O)[C@@H]3O)[N+]3=C1[C@@H](CCC(N)=O)[C@](C)(CC(N)=O)[C@]73C)[C@@H](CCC(N)=O)C2(C)C
- H2O (WATER; mnx:WATER), H2O, charge 0, SMILES [H]O[H]
EC numbers: 3.1.3.73 (adenosylcobalamin/alpha-ribazole phosphatase)

The same reaction in each source database:
- MetaCyc RXN-19320: Coalpha-[alpha-(5-hydroxybenzimidazolyl)]-Cobeta-adenosylcobamide 5'-phosphate + H2O => Coalpha-[alpha-(5-hydroxybenzimidazolyl)]-Cobeta-adenosylcobamide + phosphate
- ModelSEED rxn48494: H2O + Coalpha-[alpha-(5-hydroxybenzimidazolyl)]-Cobeta-adenosylcobamide 5'-phosphate = Phosphate + Coalpha-[alpha-(5-hydroxybenzimidazolyl)]-Cobeta-adenosylcobamide
